Exchange and demand reactions in an organism that the file does not name
Subsystem of OptFlux repository model iLB1027, a genome-scale metabolic model of an organism that the file does not name. It holds 35 reactions.

Boundary reactions, extracellular space, both ways: Sodium cation; Biotin; Fe2+; Chloride; H2O; H+; Oxygen; Magnesium cation; Thiamine.

Boundary reactions, extracellular space, leaves the system: D-Glucose; Thiocyanate; Cyanate; Glycolate; Ethanol; Cyanide ion; Urea; D-Lactate; Carbon monoxide; Hydrogen; Selenite; Sulfite; Folate.

Boundary reactions, cytoplasm, leaves the system: 5-Methyltetrahydropteroyltri-L-glutamate; Formate; D-myo-inositol 1,2,3,4,5,6-pentakiphosphate; Thiamin triphosphate.

Boundary reactions, extracellular space, enters the system: CO2; Nitrate; Sulfate; Phosphate; Photon.

Boundary reactions, extracellular space, closed by default: Nitrite; Bicarbonate; NH4+.

Boundary reactions, cytoplasm, both ways: Protein-linked asparagine residue (N-glycosylation site).